MNXR165848: 4-pyridoxate dehydrogenase

Reaction: AH2 + 5-formyl-3-hydroxy-2-methylpyridine-4-carboxylate = 4-pyridoxate + A
Not balanced or not checked.
Compounds:
- AH2 (MNXM1105763; chebi:17499), H4*, charge 0, SMILES [H][*]([H])([H])[H]
- 5-formyl-3-hydroxy-2-methylpyridine-4-carboxylate (MNXM35254; chebi:140633), C8H6NO4, charge -1, SMILES CC1=NC=C(C=O)C(C(=O)[O-])=C1O
- 4-pyridoxate (MNXM1530; chebi:30959), C8H8NO4, charge -1, SMILES CC1=NC=C(CO)C(C(=O)[O-])=C1O
- A (MNXM35; chebi:13193), H4*, charge 0, SMILES [H][*]([H])([H])[H]
EC numbers: 1.1.99.42 (4-pyridoxate dehydrogenase)

The same reaction in each source database:
- Rhea 17085: 4-pyridoxate + A = 5-formyl-3-hydroxy-2-methylpyridine-4-carboxylate + AH2
